Epothilone biosynthesis in Sorangium cellulosum (Polyangium cellulosum)

Class: Secondary metabolite biosynthesis

Member: Epothilone C/D epoxidase, gene cyp167A1, UniProt Q9KIZ4, EC 1.14.15.-
  epothilone C + 2 reduced [2Fe-2S]-[ferredoxin] + O2 + 2 H(+) = epothilone A + 2 oxidized [2Fe-2S]-[ferredoxin] + H2O [RHEA:47804] PMID:10831849
  epothilone D + 2 reduced [2Fe-2S]-[ferredoxin] + O2 + 2 H(+) = epothilone B + 2 oxidized [2Fe-2S]-[ferredoxin] + H2O [RHEA:47808] PMID:10831849
  Cofactors: heme
  Function: Involved in the biosynthesis of epothilones, macrolactones which have a narrow anti-fungal spectrum and microtubule-stabilizing activity. Catalyzes the epoxidation of epothilones C and D to epothilones A and B, respectively.
  Evidence for the pathway: experimental (PMID:10831849)
